Organism: Escherichia coli O1:K1 / APEC

Sub-pathway: S-methyl-5-thio-alpha-D-ribose 1-phosphate from S-methyl-5'-thioadenosine (hydrolase route)
Step 1 of 2: 5'-methylthioadenosine/S-adenosylhomocysteine nucleosidase, gene mtnN (Ecok1_01510), UniProt A1A7K5, EC 3.2.2.9
  S-adenosyl-L-homocysteine + H2O = S-(5-deoxy-D-ribos-5-yl)-L-homocysteine + adenine [RHEA:17805]
  S-methyl-5'-thioadenosine + H2O = 5-(methylsulfanyl)-D-ribose + adenine [RHEA:13617]
  5'-deoxyadenosine + H2O => 5-deoxy-D-ribose + adenine [RHEA:29859]
  Function: Catalyzes the irreversible cleavage of the glycosidic bond in both 5'-methylthioadenosine (MTA) and S-adenosylhomocysteine (SAH/AdoHcy) to adenine and the corresponding thioribose, 5'-methylthioribose and S-ribosylhomocysteine, respectively. Also cleaves 5'-deoxyadenosine, a toxic by-product of radical S-adenosylmethionine (SAM) enzymes, into 5-deoxyribose and adenine. Thus, is required for in vivo function of the radical SAM enzymes biotin synthase and lipoic acid synthase, that are inhibited by 5'-deoxyadenosine accumulation.
  Evidence for the pathway: by sequence model

Pathway: L-methionine biosynthesis via salvage pathway (amino-acid biosynthesis) in Escherichia coli O1:K1 / APEC.
